Ligand: resolvin D1
Type: metabolite

Targets:
- FPR2 [FPR2] (agonist, full agonist, selective; pEC50 11.9; human; PMID 20080636)
- GPR32 [GPR32] (agonist, full agonist, non-selective; pEC50 11.1; human; PMID 20080636)
- TRPA1 [Trpa1] (gating inhibitor, inhibition, non-selective; pIC50 7.2; mouse; PMID 22171045, 20880407)